Citrus maxima and tea regulate AMPK signaling pathway to retard the progress of nonalcoholic fatty liver disease
Citrus maxima and tea regulate AMPK signaling pathway to retard the progress of nonalcoholic fatty liver disease. Shuai Wen, et al. Food Nutr Res. 2022;66:10.29219/fnr.v66.7652. PMC9199835, F8

Graphical summary.
